3-O-phospho-alpha-D-Man-(1->2)-alpha-D-Man-(1->2)-alpha-D-Man-(1->3)-alpha-D-Man-(1->3)-[alpha-D-Man-(1->2)-alpha-D-Man-(1->2)-alpha-D-Man-(1->3)-alpha-D-Man-(1->3)]n-alpha-D-Man-(1->3)-alpha-D-Man-(1->3)-alpha-D-GlcNAc-diphospho-ditrans,octacis-undecaprenol (cpd32905) in ModelSEED biochemistry

formula C165H272NO101P3R, charge -4; SMILES CC(=O)N[C@H]1[C@@H](OP(=O)([O-])OP(=O)([O-])OC/C=C(/C)CC/C=C(/C)CC/C=C(/C)CC/C=C(/C)CC/C=C(/C)CC/C=C(/C)CC/C=C(/C)CC/C=C(/C)CC/C=C(\C)CC/C=C(\C)CCC=C(C)C)O[C@H](CO)[C@@H](O)[C@@H]1O[C@H]1O[C@H](CO)[C@@H](O)[C@H](O[C@H]2O[C@H](CO)[C@@H](O)[C@H](O[C@H]3O[C@H](CO)[C@@H](O)[C@H](O)[C@@H]3O[C@H]3O[C@H](CO)[C@@H](O)[C@H](O)[C@@H]3O[C@H]3O[C@H](CO)[C@@H](O)[C@H](O[C@H]4O[C@H](CO)[C@@H](O)[C@H](O[C@H]5O[C@H](CO)[C@@H](O)[C@H](O)[C@@H]5O[C@H]5O[C@H](CO)[C@@H](O)[C@H](O)[C@@H]5O[C@H]5O[C@H](CO)[C@@H](O)[C@H](O[C@H]6O[C@H](CO)[C@@H](O)[C@H](O[C@H]7O[C@H](CO)[C@@H](O)[C@H](O)[C@@H]7O[C@H]7O[C@H](CO)[C@@H](O)[C@H](O)[C@@H]7O[C@H]7O[C@H](CO)[C@@H](O)[C@H](O[C@H]8O[C@H](CO)[C@@H](O)[C@H](O[C@H]9O[C@H](CO)[C@@H](O)[C@H](O)[C@@H]9O*O[C@H]9O[C@H](CO)[C@@H](O)[C@H](O)[C@@H]9O[C@H]9O[C@H](CO)[C@@H](O)[C@H](OP(=O)([O-])[O-])[C@@H]9O)[C@@H]8O)[C@@H]7O)[C@@H]6O)[C@@H]5O)[C@@H]4O)[C@@H]3O)[C@@H]2O)[C@@H]1O

Synonyms: 3-O-phospho-alpha-D-Man-(1->2)-alpha-D-Man-(1->2)-alpha-D-Man-(1->3)-alpha-D-Man-(1->3)-[alpha-D-Man-(1->2)-alpha-D-Man-(1->2)-alpha-D-Man-(1->3)-alpha-D-Man-(1->3)]n-alpha-D-Man-(1->3)-alpha-D-Man-(1->3)-alpha-D-GlcNAc-PP-Und

MetaCyc CPD-15545

Formed in:
- ATP + alpha-D-Man-(1->2)-alpha-D-Man-(1->2)-[alpha-D-Man-(1->3)-alpha-D-Man-(1->3)-alpha-D-Man-(1->2)-alpha-D-Man-(1->2)]n-alpha-D-Man-(1->3)-alpha-D-Man-(1->3)-alpha-D-Man-(1->3)-alpha-D-GlcNAc-diphospho-ditrans,octacis-undecaprenol <=> ADP + H+ + 3-O-phospho-alpha-D-Man-(1->2)-alpha-D-Man-(1->2)-alpha-D-Man-(1->3)-alpha-D-Man-(1->3)-[alpha-D-Man-(1->2)-alpha-D-Man-(1->2)-alpha-D-Man-(1->3)-alpha-D-Man-(1->3)]n-alpha-D-Man-(1->3)-alpha-D-Man-(1->3)-alpha-D-GlcNAc-diphospho-ditrans,octacis-undecaprenol (rxn42601, EC 2.7.1.181)
Consumed in:
- S-Adenosyl-L-methionine + 3-O-phospho-alpha-D-Man-(1->2)-alpha-D-Man-(1->2)-alpha-D-Man-(1->3)-alpha-D-Man-(1->3)-[alpha-D-Man-(1->2)-alpha-D-Man-(1->2)-alpha-D-Man-(1->3)-alpha-D-Man-(1->3)]n-alpha-D-Man-(1->3)-alpha-D-Man-(1->3)-alpha-D-GlcNAc-diphospho-ditrans,octacis-undecaprenol <=> S-Adenosyl-homocysteine + 3-O-methylphospho-alpha-D-Man-(1->2)-alpha-D-Man-(1->2)-alpha-D-Man-(1->3)-alpha-D-Man-(1->3)-[alpha-D-Man-(1->2)-alpha-D-Man-(1->2)-alpha-D-Man-(1->3)-alpha-D-Man-(1->3)]n-alpha-D-Man-(1->3)-alpha-D-Man-(1->3)-alpha-D-GlcNAc-diphospho-ditrans,octacis-undecaprenol (rxn44947, EC 2.1.1.294)